SMAD5: pathway-derived functional interactions
Reactome functional interaction network. Organism: Homo sapiens.

- SMAD5 is acted on by [activation, same complex, shared input] ACVR2A, ACVR2B, BMP2, BMPR1A, BMPR1B, BMPR2, SMAD6.
- SMAD5 is acted on by [activation] ACVR1, AMH, AMHR2, BMP4, BMP6, BMP7, CAV1, CSNK2B, GDF2, HJV, PPM1A, RGMA, RGMB, TGFB2, TGFB3.
- SMAD5 is acted on by [catalysis, same complex, shared input] SMURF1.
- SMAD5 is acted on by [catalysis] SMURF2, UBE2D1, UBE2D3.
- SMAD5 is functionally linked, without direction, to [activation, inhibition] ACVRL1, ENG, TGFB1, TGFBR1, TGFBR2.
- SMAD5 is functionally linked, without direction, to [same complex, shared input] SKI, SMAD4, SMAD7, ZFYVE16.
- SMAD5 is functionally linked, without direction, to [same reaction] ATF2, GATA-4, NKX2-5.
- SMAD5 is inhibited by (-) [inhibition] PPP1CA.